# MST1-SAV1 complex

Organism: Homo sapiens
Source: CORUM
Cell line: 293T cells
Purification: anti tag coimmunoprecipitation
Reference: PMID 16930133

The effect of Mst2 on Sav phosphorylation and stability was almost always greater than that of Mst1, suggesting that Sav is a preferred partner-substrate of Mst2 compared to Mst1. Sav is phosphorylated by Mst and the phosphorylation is likely to be direct.

Subunits (2):
- SAV1 (salvador family WW domain containing protein 1): Protein salvador homolog 1
- STK4 (serine/threonine kinase 4): Serine/threonine-protein kinase 4

Functions: cilium assembly
